PAIP1: innate immunity interactions
Curated in InnateDB. Organism: Homo sapiens.

BMI1 physically associates with PAIP1 (physical association). coimmunoprecipitation, epithelial cell, prostate gland, PMID 24457600